Pathway figure: Gene Therapy for Methylmalonic Acidemia: Past, Present, and Future
Paper: Gene Therapy for Methylmalonic Acidemia: Past, Present, and Future. Randy J. Chandler, et al. Hum Gene Ther. 2019 Oct 1;30(10):1236-1244. PMC6763959, F1
Automatic matches of the figure's words to Homo sapiens gene names (unchecked): GJA1, MCEE

Caption: Major pathway of the conversion of propionyl-CoA into succinyl-CoA, which occurs in the mitochondria. The biotin-dependent enzyme PCC converts propionyl-CoA into d-methylmalonyl-CoA, which is then racemized by MCEE into l-methylmalonyl-CoA and isomerized by MMUT into succinyl-CoA, a citric acid cycle intermediate. MMUT requires the cofactor adenosylcobalamin, a vitamin B12 derivative, to be enzymatically active. MCEE, methylmalonyl-CoA epimerase; MMUT, methylmalonyl-CoA mutase; PCC, propionyl-CoA carboxylase.
